Reaction: Prolyl-Prolyl-Proline [side 1] = Prolyl-Prolyl-Proline [side 2]
Mass and charge balanced. Transport between compartments.
Compounds:
- Prolyl-Prolyl-Proline (MNXM744861; biggM:propropro), C15H23N3O4, charge 0, SMILES O=C(O)[C@@H]1CCCN1C(=O)[C@H]1CCCN1C(=O)C1CCCN1

The same reaction in each source database:
- BiGG: Prolyl-Prolyl-Proline [model boundary] = Prolyl-Prolyl-Proline [extracellular]

Names: Exchange of ProProPro

Source identifiers: BiGG EX_propropro_e
MetaNetX MNXR157071
